A mathematical model (Homo sapiens)

Compartments: compartment (size 1)

Species
- Pneumococci  (P): symbol Pneumococci___P; initial 100000; NCIT:C76384
- Susceptible epithelial cells (EU): symbol Susceptible_epithelial_cells__EU; initial 1e+08
- Epithelial cells with bacteria attached (Ea): symbol Epithelial_cells_with_bacteria_attached__Ea; initial 0; BTO:0000152
- proinflammatory cytokine (C): symbol proinflammatory_cytokine__C; initial 0; NCIT:C20464
- Neutrophils (N): symbol Neutrophils__N; initial 0
- Debris (D): symbol Debris__D; initial 0; NCIT:C120869

Reactions
1. reaction for  P production: (nothing) => Pneumococci  (P)
   rate = compartment * Rate_Law_for_reaction_for__P_production(r, Pneumococci___P, K_P)
2. reaction for P Decay: Pneumococci  (P) => (nothing)
   modifiers: Debris (D), Neutrophils (N) (raises the rate)
   rate = compartment * Rate_Law_for_reaction_for_P_Decay(gamma_M_A, f_P_M_A, k_d, Debris__D, M_Astar, Pneumococci___P, gamma_N, Neutrophils__N)
3. reaction for  EU decay: Susceptible epithelial cells (EU) => (nothing)
   modifier: Pneumococci  (P) (raises the rate)
   rate = compartment * Rate_Law_for_reaction_for__EU_decay(omega, Pneumococci___P, Susceptible_epithelial_cells__EU)
4. reaction for Ea production: (nothing) => Epithelial cells with bacteria attached (Ea)
   modifiers: Pneumococci  (P) (raises the rate), Susceptible epithelial cells (EU) (raises the rate)
   rate = compartment * Rate_Law_for_reaction_for_Ea_production(omega, Pneumococci___P, Susceptible_epithelial_cells__EU)
5. reaction for Ea decay: Epithelial cells with bacteria attached (Ea) => (nothing)
   rate = compartment * Rate_Law_for_reaction_for_Ea_decay(d_E, Epithelial_cells_with_bacteria_attached__Ea)
6. reaction for C production: (nothing) => proinflammatory cytokine (C)
   modifiers: Epithelial cells with bacteria attached (Ea) (raises the rate), Neutrophils (N) (lowers the rate), Pneumococci  (P) (raises the rate)
   rate = compartment * Rate_Law_for_reaction_for_C_production(alpha, Epithelial_cells_with_bacteria_attached__Ea, k_n, Neutrophils__N, v, theta_M, M_Astar, d, kappa, Pneumococci___P)
7. reaction for C decay: proinflammatory cytokine (C) => (nothing)
   rate = compartment * Rate_Law_for_reaction_for_C_decay(d_C, proinflammatory_cytokine__C)
8. reaction for N production: (nothing) => Neutrophils (N)
   modifier: proinflammatory cytokine (C)
   rate = compartment * Rate_Law_for_reaction_for_N_production(eta, proinflammatory_cytokine__C, Neutrophils__N, N_max)
9. reaction for N decay: Neutrophils (N) => (nothing)
   modifier: Pneumococci  (P) (raises the rate)
   rate = compartment * Rate_Law_for_reaction_for_N_decay(d_NP, Neutrophils__N, Pneumococci___P, d_N)
10. reaction for D production: (nothing) => Debris (D)
   modifiers: Neutrophils (N) (raises the rate), Pneumococci  (P) (raises the rate), Epithelial cells with bacteria attached (Ea) (raises the rate)
   rate = compartment * Rate_Law_for_reaction_for_D_production(rho1, d_NP, Neutrophils__N, Pneumococci___P, rho2, d_N, rho3, d_E, Epithelial_cells_with_bacteria_attached__Ea)
11. reaction for D decay: Debris (D) => (nothing)
   rate = compartment * Rate_Law_for_reaction_for_D_decay(d_D, Debris__D, M_Astar)

Rules and equations
- f_P_M_A = n^x * M_Astar / (Pneumococci___P^x + n^x * M_Astar)
- log_Pneumococcal__P = log10(max(1e-15, Pneumococci___P))

Functions
- Rate_Law_for_reaction_for__EU_decay(omega, P, Eu) = omega * P * Eu
- Rate_Law_for_reaction_for_Ea_decay(d_E, Ea) = d_E * Ea
- Rate_Law_for_reaction_for_P_Decay(gamma_M_A, f_P_M_A, kd, D, M_Astar, P, gamma_N, N) = gamma_M_A * f_P_M_A / (1 + kd * D * M_Astar) * M_Astar * P + gamma_N * N * P
- Rate_Law_for_reaction_for__P_production(r, P, Kp) = r * P * (1 - P / Kp)
- Rate_Law_for_reaction_for_C_decay(dc, C) = dc * C
- Rate_Law_for_reaction_for_C_production(alpha, Ea, kn, N, v, theta_M, M_Astar, d, k, P) = alpha * Ea / (1 + kn * N) + v * theta_M * P * M_Astar / (d + k + theta_M * P * (1 + kn * N))
- Rate_Law_for_reaction_for_D_production(rho1, d_NP, N, P, rho2, d_N, rho3, d_E, Ea) = rho1 * d_NP * N * P + rho2 * d_N * N + rho3 * d_E * Ea
- Rate_Law_for_reaction_for_Ea_production(omega, P, Eu) = omega * P * Eu
- Rate_Law_for_reaction_for_N_decay(d_NP, N, P, d_N) = d_NP * N * P + d_N * N
- Rate_Law_for_reaction_for_D_decay(d_D, D, M_Astar) = d_D * D * M_Astar
- Rate_Law_for_reaction_for_N_production(eta, C, N, N_max) = eta * C * (1 - N / N_max)

Parameters
r = 1.13; K_P = 3.41765e+08; gamma_M_A = 5.6e-06; n = 5; x = 2; d = 0.001; M_Astar = 1e+06; gamma_N = 1e-05; theta_M = 4.2e-08; kappa = 0.042; v = 0.029; omega = 2.1e-08
d_E = 0.167; alpha = 0.021; k_n = 1.4e-05; d_C = 0.83; N_max = 180000; eta = 1.33; d_N = 0.063; d_NP = 1.76e-07; rho1 = 0.15; rho2 = 0.001; rho3 = 1e-05; d_D = 1.4e-07
k_d = 5e-09; s = 1000

This is Smith2011 - Three Stage Innate Immune Response to a Pneumococcal Lung Infection (BioModels BIOMD0000000924).

Organism: Homo sapiens
Publication: PMID 21300073
Annotated as: NCIT:C157959, NCIT:C3137, GO:0006955

Pneumococcal pneumonia is a leading cause of death and a major source of human morbidity. The initial immune response plays a central role in determining the course and outcome of pneumococcal disease. We combine bacterial titer measurements from mice infected with Streptococcus pneumoniae with mathematical modeling to investigate the coordination of immune responses and the effects of initial inoculum on outcome. To evaluate the contributions of individual components, we systematically build a mathematical model from three subsystems that describe the succession of defensive cells in the lung: resident alveolar macrophages, neutrophils and monocyte-derived macrophages. The alveolar macrophage response, which can be modeled by a single differential equation, can by itself rapidly clear small initial numbers of pneumococci. Extending the model to include the neutrophil response required additional equations for recruitment cytokines and host cell status and damage. With these dynamics, two outcomes can be predicted: bacterial clearance or sustained bacterial growth. Finally, a model including monocyte-derived macrophage recruitment by neutrophils suggests that sustained bacterial growth is possible even in their presence. Our model quantifies the contributions of cytotoxicity and immune-mediated damage in pneumococcal pathogenesis.